microRNA: hsa-miR-1207-3p
Species: Homo sapiens
Database: miRTarBase
Content: experimentally tested microRNA to target interactions; genes are those of the organism named

Repressed targets with strong evidence (2):
- FNDC1 (fibronectin type III domain containing 1): Luciferase reporter assay, qRT-PCR, Western blot; PMID 27693493
- PIK3R3 (phosphoinositide-3-kinase regulatory subunit 3): Luciferase reporter assay, Western blotting, qRT-PCR, Immunoprecipitaion (IP), RNA-seq, In situ hybridization, RNA pull down assay (site CCAGCUGA); PMID 37644421

Weak evidence from HITS-CLIP, PMID 19536157 (8):
DNAJC28 ENTPD4 GDF7 PIGO PPP1R16B SNX20 TMEM174 XKR7

Weak evidence from HITS-CLIP, PMID 23313552 (7):
CENPM, DCAF16, CDC42, COX6B1, TOR1AIP1, UTP18, ACVR1

Weak evidence from HITS-CLIP, PMID 23824327 (34):
KREMEN1, ZNF134, POFUT4, LRTOMT, MPPE1, ZFP30, EMC7, BAMBI, PLXNA3, KIAA0408, COX17, RAD54L2, REEP2, NLRP12, CSRP1, ARHGAP22, CCBE1, CRY2, GK5, PLEKHA2, SLFN13, ZNF106, AKIRIN1, GPRIN3, PLAAT3,
SLX4, ZNF736, BACE2, CRK, GTF3C3, MTCL3, DGKH, KLHL27, CSNK1E

Weak evidence from HITS-CLIP, PMID 27418678 (1):
PHETA1

Weak evidence from PAR-CLIP, PMID 20371350 (3):
- TJP3 (tight junction protein 3)
- ZNF207 (zinc finger protein 207)
- ZNF578 (zinc finger protein 578)

Weak evidence from PAR-CLIP, PMID 21572407 (2):
FHIP2A, YTHDC1

Weak evidence from PAR-CLIP, PMID 22012620 (5):
IL17REL, ZMYM1, PLEKHG4B, KANK4, ZMAT4

Weak evidence from PAR-CLIP, PMID 22100165 (1):
SETD9

Weak evidence from PAR-CLIP, PMID 22291592 (1):
ZNF460

Weak evidence from PAR-CLIP, PMID 23446348 (1):
SMUG1

Weak evidence from PAR-CLIP, PMID 23592263 (8):
- CST9 (cystatin 9)
- FOSL1 (FOS like 1, AP-1 transcription factor subunit)
- PEX6 (peroxisomal biogenesis factor 6)
- RAB2A (RAB2A, member RAS oncogene family)
- SETD5 (SET domain containing 5)
- TRAM1 (translocation associated membrane protein 1)
- URM1 (ubiquitin related modifier 1)
- ZFYVE27 (zinc finger FYVE-type containing 27)

Weak evidence from PAR-CLIP, PMID 26701625 (8):
ATG9A, CLUH, EDF1, MICOS10-NBL1, MLLT1, NBL1, NLE1, SDHAF2

Weak evidence from PAR-CLIP, PMID 27292025 (4):
PCYOX1 OTUD3 UBQLN4 PIK3CB
